RHEA:88535: N-(octanoyl)-L-tryptophan + ATP = 2-heptyl-4-[(1H-indol-3-yl)methyl]-4,5-dihydro-1,3-oxazol-5-one + AMP + diphosphate

Left side:
- N-(octanoyl)-L-tryptophan [N-(octanoyl)-L-tryptophan(1-)]: CHEBI:747651; formula C19H25N2O3, charge -1
- ATP [ATP(4−)]: CHEBI:30616; formula C10H12N5O13P3, charge -4; SMILES Nc1ncnc2c1ncn2[C@@H]1O[C@H](COP(=O)([O-])OP(=O)([O-])OP(=O)([O-])[O-])[C@@H](O)[C@H]1O
Right side:
- 2-heptyl-4-[(1H-indol-3-yl)methyl]-4,5-dihydro-1,3-oxazol-5-one [2-heptyl‐4-[(1H-indol-3-yl)methyl]-4,5-dihydro‐1,3-oxazol‐5-one]: CHEBI:747704; formula C19H24N2O2, charge 0
- AMP [adenosine 5'-monophosphate(2−)]: CHEBI:456215; formula C10H12N5O7P, charge -2; SMILES Nc1ncnc2c1ncn2[C@@H]1O[C@H](COP(=O)([O-])[O-])[C@@H](O)[C@H]1O
- diphosphate [diphosphate(3−)]: CHEBI:33019; formula HO7P2, charge -3; SMILES O=P([O-])([O-])OP(=O)([O-])O
Status: approved, chemically balanced.
Specific form of: an N-(fatty acyl)-L-tryptophan + ATP = 2-alkyl-4-[(1H-indol-3-yl)methyl]-4,5-dihydro-1,3-oxazol-5-one + AMP + diphosphate (RHEA:88275)

Literature: PMID:41429352
